Reaction: 3-oxo-24-ethyl-cholest-4-en-26-oate + ATP + CoA = 3-oxo-24-ethyl-cholest-4-en-26-oyl-CoA + diphosphate + AMP
Mass and charge balanced.
Compounds:
- 3-oxo-24-ethyl-cholest-4-en-26-oate (MNXM10081; metacycM:CPD-13803), C29H45O3, charge -1, SMILES CC[C@H](CC[C@@H](C)[C@H]1CC[C@H]2[C@@H]3CCC4=CC(=O)CC[C@]4(C)[C@H]3CC[C@]12C)C(C)C(=O)[O-]
- ATP (MNXM3; chebi:30616), C10H12N5O13P3, charge -4, SMILES NC1=NC=NC2=C1N=CN2[C@@H]1O[C@H](COP(=O)([O-])OP(=O)([O-])OP(=O)([O-])[O-])[C@@H](O)[C@H]1O
- CoA (MNXM727276; chebi:57287), C21H32N7O16P3S, charge -4, SMILES CC(C)(COP(=O)([O-])OP(=O)([O-])OC[C@H]1O[C@@H](N2C=NC3=C2N=CN=C3N)[C@H](O)[C@@H]1OP(=O)([O-])[O-])[C@@H](O)C(=O)NCCC(=O)NCCS
- 3-oxo-24-ethyl-cholest-4-en-26-oyl-CoA (MNXM10082; metacycM:CPD-13802), C50H76N7O18P3S, charge -4, SMILES CC[C@H](CC[C@@H](C)[C@H]1CC[C@H]2[C@@H]3CCC4=CC(=O)CC[C@]4(C)[C@H]3CC[C@]12C)C(C)C(=O)SCCNC(=O)CCNC(=O)[C@H](O)C(C)(C)COP(=O)([O-])OP(=O)([O-])OC[C@H]1O[C@@H](N2C=NC3=C2N=CN=C3N)[C@H](O)[C@@H]1OP(=O)([O-])[O-]
- diphosphate (MNXM11; chebi:33019), HO7P2, charge -3, SMILES [H]OP(=O)([O-])OP(=O)([O-])[O-]
- AMP (MNXM728294; chebi:456215), C10H12N5O7P, charge -2, SMILES NC1=NC=NC2=C1N=CN2[C@@H]1O[C@H](COP(=O)([O-])[O-])[C@@H](O)[C@H]1O

The same reaction in each source database:
- MetaCyc: 3-oxo-24-ethyl-cholest-4-en-26-oate + coenzyme A + ATP => 3-oxo-24-ethyl-cholest-4-en-26-oyl-CoA + AMP + diphosphate
- ModelSEED: ATP + CoA + 3-oxo-24-ethyl-cholest-4-en-26-oate = PPi + AMP + H+ + 3-oxo-24-ethyl-cholest-4-en-26-oyl-CoA

Names: 3-oxo-24-ethyl-cholest-4-en-26-oate:CoA ligase; RXN-12785.c
EC numbers: 6.2.1; 6.2.1.-
Source identifiers: MetaCyc RXN-12785, ModelSEED rxn23180
MetaNetX MNXR117750
